D-alanine biosynthesis in Methylibium petroleiphilum (strain ATCC BAA-1232 / LMG 22953 / PM1)

Class: Amino-acid biosynthesis

Sub-pathway: D-alanine from L-alanine
Step 1 of 1: Alanine racemase, gene alr (Mpe_A3562), UniProt A2SLS6, EC 5.1.1.1
  L-alanine = D-alanine [RHEA:20249]
  Cofactors: pyridoxal 5'-phosphate
  Evidence for the pathway: by sequence model
